Data on one enzyme class from the literature (BRENDA) (part 2 of 5)
Reaction: [protein]-L-lysine + O2 + H2O = [protein]-(S)-2-amino-6-oxohexanoate + NH3 + H2O2
Expression in Homo sapiens: down-regulated (ability of torasemide to correct both lysyl oxidase overexpression and enhanced collagen cross-linking) [Lopez 2009]; up-regulated (the enzyme is upregulated in polycystic ovarian tissue by LOX promoter binding of transcription factors, e.g. NF-kappaB and activator protein-1, induced in advanced glycation end product, AEG, signaling, overview) [Papachroni 2010]; down-regulated (tumor suppressor Pdcd4 inhibits LOX expression, loss of Pdcd4 in human nonmetastatic breast cancer cells increases the expression of LOX mRNA) [Santhanam 2010]; up-regulated (LOX is induced by hypoxia, loss of Pdcd4 in human nonmetastatic breast cancer cells increases the expression of LOX mRNA, and loss of Pdcd4 also augments hypoxia induction of LOX) [Santhanam 2010]; up-regulated (LOX and LOXL2 are induced 13 and 7.5fold, respectively, by hypoxia-inducible transcription factor-1alpha and hypoxia-inducible transcription factor-2beta) [Schietke 2010]; up-regulated (the enzyme is highly up-regulated in metastatic breast cancer cells and tissues) [Xu 2013]; down-regulated (in MIA Paca-2 cells, silencing of apecific protein 1 (SP1) induces a reduction of LOXL2 expression) [Kim 2019]
Localisation in Homo sapiens: extracellular matrix (LOX, LOXL) [Molnar 2003]; lysyl oxidase and 4 LOX-like proteins LOXL, LOXL2, LOXL3, and LOXL4 show individual, developmentally regulated tissue and cell-specific expression and localization [Molnar 2003]; extracellular (inactive proenzyme proLO is secreted) [Kagan 2003]; Golgi apparatus (passage of unprocessed proenzyme) [Kagan 2003]; cytoplasm [Lee 2006, Wu 2007a]; extracellular [Lee 2006, Sakai 2009, Shieh 2009, Bondareva 2009, Saad 2010, Herwald 2010]; not present in nuclei of transfected cells. LOXL3 encodes two variants, LOXL3 and LOXL3-sv1, both of which function as amine oxidases with distinct tissue and substrate specificities from one another [Lee 2006]; extracellular (the enzyme is secreted) [Erler 2009]; extracellular space [Lopez 2009]; extracellular (LOX is secreted as a glycosylated proenzyme with a MW of 50 kDa, and is proteolytically processed by procollagen C proteinase, i.e. bone morphogenic protein-1, into a mature, biologically active MW 32 kDa form) [Coral 2008]; nucleus [Saad 2010]; endoplasmic reticulum [Grimsby 2010]
Source tissue in Homo sapiens: heart [Mäki 2001, Kagan 2003, Sivakumar 2008]; ovary [Mäki 2001]; placenta [Mäki 2001, Kagan 2003, Lee 2006]; small intestine [Mäki 2001]; spleen [Mäki 2001]; testis [Mäki 2001]; fibroblast [Smith-Mungo 1998, Payne 2007]; skin [Smith-Mungo 1998, Bouez 2006]; aorta (LOX, LOXL, LOXL3, low expression level of LOXL2) [Molnar 2003]; heart (only in fetal heart, LOXL2, very low expression level of LOXL3) [Molnar 2003]; kidney (LOXL4, LOX, LOXL) [Molnar 2003]; lung (LOXL4, LOX, LOXL) [Molnar 2003]; lysyl oxidase and 4 LOX-like proteins LOXL, LOXL2, LOXL3, and LOXL4 show individual, developmentally regulated tissue and cell-specific expression and localization, expression patterns, LOX and LOXL are expressed in most tissues [Molnar 2003]; ovary (LOXL4, LOX, LOXL) [Molnar 2003]; pancreas (LOXL4, LOX, LOXL) [Molnar 2003]; placenta (LOXL4, LOXL2, LOX, LOXL) [Molnar 2003]; prostate (LOXL2, LOX, LOXL) [Molnar 2003]; testis (LOXL4, LOX, LOXL) [Molnar 2003]; uterus (LOXL2, LOX, LOXL) [Molnar 2003]; connective tissue [Kagan 2003]; fibroblast (secretion of free soluble enzyme) [Kagan 2003]; kidney [Kagan 2003]; liver [Kagan 2003]; lung [Kagan 2003]; pancreas [Kagan 2003]; skeletal muscle [Kagan 2003]; basal cell carcinoma cell [Bouez 2006]; dermis [Bouez 2006]; epidermis [Bouez 2006]; squamous cell carcinoma cell [Bouez 2006]; skin (extract obtained from dill stimulates the LOXL gene expression in dermal equivalents. The stimulation by the dill extract is correlated with increased elastin detection, suggesting an increase in elastogenesis efficiency) [Cenizo 2006]; colon [Lee 2006]; MCF-10A cell (in MCF-10A normal breast epithelial cells stably expressing lysyl oxidase LOX has no effect on cell proliferation. Coexpression of lysyl oxidase and placental lactogen leads to a 121% increase in cell proliferation) [Polgar 2006]; HUVEC cell [Rodriguez 2008a]; umbilical vein endothelial cell [Rodriguez 2008a]; Hep-G2 cell [Kim 2008]; hepatoma cell [Kim 2008]; PLC/PRF/5 cell [Kim 2008]; SNU-182 cell [Kim 2008]; MG-63 cell [Buchinger 2008]; osteosarcoma cell [Buchinger 2008]; U2-OS cell [Buchinger 2008]; HUC-1 cell [Wu 2007a]; SCaBER cell [Wu 2007a]; T-24 cell [Wu 2007a]; UM-UC-3 cell [Wu 2007a]; urinary bladder cancer cell [Wu 2007a]; breast cancer cell (lymph node-negative breast adenocarcinoma cell) [Peinado 2008]; HaCa-4 cell [Peinado 2008]; laryngeal squamous cell carcinoma cell [Peinado 2008]; lung squamous cell carcinoma cell [Peinado 2008]; squamous cell carcinoma cell line [Peinado 2008]
Source tissue in Homo sapiens: leukocyte [Kuhlenbaeumer 2007, Pasutto 2008, Fuse 2008]; NHOK cell [Shieh 2007]; OC-3 cell [Shieh 2007]; OECM-1 cell [Shieh 2007]; oral mucosa [Shieh 2007]; oral squamous cell carcinoma cell [Shieh 2007]; OSCC cell (LOX mRNA is upregulated in OSCC cells) [Shieh 2007]; SAS cell [Shieh 2007]; SCC-25 cell [Shieh 2007]; colonic cancer cell [Fong 2007]; DLD-1 cell [Fong 2007]; enteroendocrine cell [Fong 2007]; esophageal cancer cell [Fong 2007]; esophageal squamous cell carcinoma cell [Fong 2007, Sakai 2009]; FHC cell [Fong 2007]; HCT-116 cell [Fong 2007]; HCT-15 cell [Fong 2007]; superficial temporal artery [Akagawa 2007]; ciliary body (mature form of LOXL1 and polymerized LOXL1protein forms) [Hewitt 2008]; cornea (polymerized LOXL1protein forms) [Hewitt 2008]; HEK-293A cell [Hewitt 2008]; HLEC-SRA 01/04 cell [Hewitt 2008]; iris (mature form of LOXL1 and polymerized LOXL1protein forms) [Hewitt 2008]; lens capsule (polymerized LOXL1protein forms) [Hewitt 2008]; no LOXL1 expression in retina [Hewitt 2008]; optic nerve (polymerized LOXL1protein forms) [Hewitt 2008]; breast carcinoma cell [Payne 2007]; HNSCC cell [Payne 2007]; MDA-MB-231 cell [Payne 2007, Postovit 2008, Bondareva 2009, Santhanam 2010]; prostate adenocarcinoma cell [Payne 2007]; renal cell carcinoma cell [Payne 2007]; vascular smooth muscle cell [Payne 2007]; breast cancer cell [Postovit 2008, Santhanam 2010]; MCF-7 cell [Postovit 2008, Santhanam 2010]; T-47D cell [Postovit 2008, Santhanam 2010]; HCFMK-1 cell [Goeroegh 2007]; HLaC-78 cell [Goeroegh 2007]; HNSCC cell (overexpressed in head and neck squamous cell carcinoma compared to normal squamous epithelium) [Goeroegh 2007]; UM-SCC-22B cell [Goeroegh 2007]; UM-SCC-5 cell [Goeroegh 2007]; UT-SCC-9 cell [Goeroegh 2007]; HEK-293T cell [Oleggini 2007]; lens capsule [Mori 2008]; lymphocyte [Mossboeck 2008]; astrocyte [Laczko 2007]; astrocytoma cell [Laczko 2007]; brain [Laczko 2007]; glioblastoma cell [Laczko 2007]; U-251 cell [Laczko 2007]; U343-MG-A cell [Laczko 2007]; TE-1 cell [Sakai 2009]; TE-13 cell [Sakai 2009]; TE-15 cell [Sakai 2009]; TE-2 cell [Sakai 2009]; TE-8 cell [Sakai 2009]; bone marrow cell line [Erler 2009]; breast cancer cell (hypoxic) [Erler 2009]; heart (lysyl oxidase protein expression is very scarce in normal hearts, it is highly expressed in failing hearts) [Lopez 2009]; myocardium [Lopez 2009]; eye [Coral 2008]; lens (determination of LOX activity and expression in donor ocular tissues) [Coral 2008]
Source tissue in Homo sapiens: retina [Coral 2008]; retinal pigment epithelium (determination of LOX activity and expression in donor ocular tissues) [Coral 2008]; vitreous chamber (determination of LOX activity and expression in donor ocular tissues) [Coral 2008]; ovary (stromal tissue and ovarian follicle, polycystic ovarian tissue) [Papachroni 2010]; oral cavity [Shieh 2009]; breast cancer cell (circulating) [Bondareva 2009]; MDA-MB-231-Luc2 cell [Bondareva 2009]; aorta [Herwald 2010]; RCC-10 cell [Schietke 2010]; epithelial cell [Wiel 2013]; MiaPaCa-2 cell [Kim 2019]; pancreatic cancer cell line [Kim 2019]
Post-translational modification in Homo sapiens: glycoprotein [Mäki 2001, Smith-Mungo 1998, Coral 2008]; proteolytic modification (N-terminal processing by BMP-1 of lysyl oxidase and LOX-like proteins LOXL, LOXL2, LOXL3, and LOXL4 in the extracellular matrix results in active proteins) [Molnar 2003]; proteolytic modification (activation of the proenzyme by cleavage, enzyme contains a BMP-1 cleavage site) [BRENDA reference 658190]; glycoprotein (2 NRT-consensus sequences for N-glycosylation) [Kagan 2003]; proteolytic modification (enzyme contains a catalysis-suppressing propeptide signal domain at the N-terminus) [Kagan 2003]; proteolytic modification (LOX, LOXL1, LOXL2, LOXL3, and LOXL4, enzymes contain a conserved BMP-1 cleavage site at Gly134-Asp135 and Ser337-Asp338) [Jung 2003]; proteolytic modification (LOX is secreted as a glycosylated proenzyme with a MW of 50 kDa, and is proteolytically processed by procollagen C proteinase, i.e. bone morphogenic protein-1, into a mature, biologically active MW 32 kDa form) [Coral 2008]; proteolytic modification (lysyl oxidase is synthesized and exported to the extracellular space as a 50 kDa inactive preproprotein. In the extracellular space, it is cleaved at the specific Gly168-Asp169 by procollagen C-proteinase to yield the active 29 kDa enzyme) [Herwald 2010]; glycoprotein (N-glycans at Asn-455 and Asn-644 are essential for proper folding and secretion of the enzyme. The N-glycan at Asn-644 enhances the solubility and stability of the enzyme catalytic domain) [Xu 2013]; glycoprotein (the LOX propeptide is glycosylated. Glycosylation is not required for secretion and extracellular processing of pro-enzyme but it is required for optimal enzyme activity of the resulting mature enzyme) [Grimsby 2010]
Variants in Homo sapiens: G153D (mutation is associated with exfoliation syndrome in Japanese) [Hayashi 2008]; R141L (mutation is associated with exfoliation syndrome in Japanese) [Hayashi 2008]; G153D (the mutation is strongly associated with pseudoexfoliation syndrome) [Hewitt 2008]; R141L (the mutation is strongly associated with pseudoexfoliation syndrome) [Hewitt 2008]; G153D (mutant with strong association to pseudoexfoliation and pseudoexfoliation glaucoma) [Pasutto 2008]; R141L (mutant with strong association to pseudoexfoliation and pseudoexfoliation glaucoma) [Pasutto 2008]; LOXL1 gene variants play no significant role in the pathogenesis of primary open-angle glaucoma [Liu 2008]; R141L (the mutation is associated with the occurence of exfoliation glaucoma) [Mori 2008, Challa 2008]; G153D (the mutation is associated with the occurence of exfoliation syndrome) [Mabuchi 2008]; G758T (the mutation is associated with the occurence of exfoliation syndrome) [Mabuchi 2008]; G794A (the mutation is associated with the occurence of exfoliation syndrome) [Mabuchi 2008]; R141L (the mutation is associated with the occurence of exfoliation syndrome) [Mabuchi 2008]; G153D (the mutation is highly associated with exfoliation glaucoma) [Fuse 2008]; R141L (the mutation is highly associated with exfoliation glaucoma) [Fuse 2008]; G153D (the mutation is associated with the occurende of exfoliation glaucoma) [Challa 2008]; G153D (the mutation is highly associated with exfoliation syndrome and exfoliation glaucoma) [Aragon-Martin 2008]; R141L (the mutation is highly associated with exfoliation syndrome and exfoliation glaucoma) [Aragon-Martin 2008]; G153D (the mutation is associated with exfoliation glaucoma) [Mossboeck 2008]; R141L (the mutation is associated with exfoliation glaucoma) [Mossboeck 2008]; R158Q (naturally occuring mutation, G to A polymorphism at nucleotide 473, causes oral submucous fibrosis and is associated to chewing of areca nuts, genotyping, overview) [Shieh 2009]; N455Q (the mutant protein is not secreted into the medium since the mutation prevents N-glycosylation, so the proteins fail to fold properly and undergo rapid degradation) [Xu 2013]; N644Q (the mutant protein is not secreted into the medium since the mutation prevents N-glycosylation, so the proteins fail to fold properly and undergo rapid degradation) [Xu 2013]
Subunits in Homo sapiens: x * 97000, including V5-epitope and histidine tag of 2.3 kDa, Western-Blot, x * 83600, calculated [Mäki 2001]; the enzymes contain SRCR domains [Molnar 2003]; x * 34000, recombinant mature LOX, SDS-PAGE, x * 18000, recombinant C-terminally deleted LOX, SDS-PAGE [BRENDA reference 658190]; domain structure, overview [BRENDA reference 658190]; x * 46000, proenzyme form, DNA sequence calculation, x * 28000, active enzyme, SDS-PAGE [Kagan 2003]; structural implications of primary sequence, profile of ionic residues in LO and LOXL-1, overview [Kagan 2003]; x * 36000, recombinant processed LOX, SDS-PAGE, x * 51000, recombinant processed LOXL1, SDS-PAGE, x * 29000, recombinant processed LOXL2, SDS-PAGE [Jung 2003]; x * 46000, LOXL3-sv1, SDS-PAGE [Lee 2006]; x * 29000, active mature protein [Herwald 2010]; x * 49500, calculated from amino acid sequence [Grimsby 2010]; x * 30000, LOX protein, SDS-PAGE [Wiel 2013]; x * 80000, LOXL2 protein, SDS-PAGE [Wiel 2013]; x * 29000, active mature enzyme, SDS-PAGE [Smith 2016]; x * 50000, pre-proenzyme, SDS-PAGE [Smith 2016]
Molecular weight in Homo sapiens: 83600 Da (x * 97000, including V5-epitope and histidine tag of 2.3 kDa, Western-Blot, x * 83600, calculated) [Mäki 2001]; 97000 Da (x * 97000, including V5-epitope and histidine tag of 2.3 kDa, Western-Blot, x * 83600, calculated) [Mäki 2001]; 18000 Da (x * 34000, recombinant mature LOX, SDS-PAGE, x * 18000, recombinant C-terminally deleted LOX, SDS-PAGE) [BRENDA reference 658190]; 34000 Da (x * 34000, recombinant mature LOX, SDS-PAGE, x * 18000, recombinant C-terminally deleted LOX, SDS-PAGE) [BRENDA reference 658190]; 28000 Da (x * 46000, proenzyme form, DNA sequence calculation, x * 28000, active enzyme, SDS-PAGE) [Kagan 2003]; 46000 Da (x * 46000, proenzyme form, DNA sequence calculation, x * 28000, active enzyme, SDS-PAGE) [Kagan 2003]; 29000 Da (x * 36000, recombinant processed LOX, SDS-PAGE, x * 51000, recombinant processed LOXL1, SDS-PAGE, x * 29000, recombinant processed LOXL2, SDS-PAGE) [Jung 2003]; 36000 Da (x * 36000, recombinant processed LOX, SDS-PAGE, x * 51000, recombinant processed LOXL1, SDS-PAGE, x * 29000, recombinant processed LOXL2, SDS-PAGE) [Jung 2003]; 51000 Da (x * 36000, recombinant processed LOX, SDS-PAGE, x * 51000, recombinant processed LOXL1, SDS-PAGE, x * 29000, recombinant processed LOXL2, SDS-PAGE) [Jung 2003]; 46000 Da (x * 46000, LOXL3-sv1, SDS-PAGE) [Lee 2006]; 42000 Da (mature enzyme, SDS-PAGE) [Hewitt 2008]; 80000 Da (polymerized enzyme, SDS-PAGE) [Hewitt 2008]; 130000 Da (polymerized LOXL1 precursor protein, SDS-PAGE) [Hewitt 2008]; 32000 Da (ProLOX is subsequently cleaved into its catalytically mature 32000Da protein (LOX) and an 18000 Da LOX-propeptide) [Payne 2007]; 50000 Da (N-glycosylated and secreted from the cell as a catalytically inactive 50000 Da proenzyme protein (proLOX)) [Payne 2007]; 32000 Da (mature LOX, SDS-PAGE) [Postovit 2008]; 50000 Da (immature proLOX, SDS-PAGE) [Postovit 2008]; 85000 Da (predicted molecular mass) [Goeroegh 2007]; 93000 Da (SDS-PAGE) [Goeroegh 2007]; 30000 Da (mature enzyme, SDS-PAGE) [Laczko 2007]; 50000 Da (glycosylated immature protein, SDS-PAGE) [Laczko 2007]; 29000 Da (x * 29000, active mature protein) [Herwald 2010]; 49500 Da (x * 49500, calculated from amino acid sequence) [Grimsby 2010]; 29000 Da (SDS-PAGE) [Bhuvanasundar 2019]
pH optimum in Homo sapiens: 7 (assay at) [Jung 2003]; 8 [Bhuvanasundar 2019]
pH range in Homo sapiens: 7.5-8.5 (pH 7.5: about 55% of maximal activity, pH 8.5: about 85% of maximal activity) [Bhuvanasundar 2019]
Temperature optimum in Homo sapiens: 37 °C (assay at) [Jung 2003, Herwald 2010]
Thermal stability in Homo sapiens: 90 °C (the enzyme maintains its secondary structure till 90°C) [Bhuvanasundar 2019]
Stability in Homo sapiens: enzyme is resistant to high urea concentrations [Kagan 2003]; sucrose, sorbitol, and mannitol are less effective in stabilization and preservation of the enzyme compared to trehalose [Jung 2003]; denatured by urea during purification and refolded by stepwise dialysis in the presence of N-lauroylsarcosinate and Cu2+ [Lee 2006]
Storage in Homo sapiens: lyophilized purified recombinant LOX, loss of 73% activity without stabilizing agent, loss of 4% activity in presence of 10 mM trehalose [Jung 2003]
Crystal structure in Homo sapiens: hanging-drop vapor-diffusion method at 18°C, crystal structure of the enzyme at 2.4 A resolution [Zhang 2018]
Cloning in Homo sapiens: LOXL3 cDNA is expressed in human HT-1080 fibrosarcoma cells [Mäki 2001]; expression of mature enzyme and C-terminally deleted enzyme as N-terminally His6-tagged enzymes [BRENDA reference 658190]; expression of proteolytically processed forms of LOX, LOXL1, and LOXL2 in Escherichia coli as N-terminally His6-tagged proteins [Jung 2003]; expressed in immature dendritic cells derived from peripheral blod mononuclear cells [Weise 2008]; RT-PCR enzyme expression analysis in esophageal squamous cell carcinoma cells, overview [Sakai 2009]; LOX genotyping of Asian non-areca nut chewers and arec nut chewers of different ages, overview [Shieh 2009]; cloning from cDNA library, DNA and amino acid sequence determination and analysis, expression of C-terminally His6-tagged LOX in Escherichia coli [Herwald 2010]; expressed in Drosophila melanogaster Schneider-2 cells [Xu 2013]; expressed in CHO-K1 cells [Grimsby 2010]; expressed in Escherichia coli [Smith 2016]; expression in Escherichia coli [Bhuvanasundar 2019]
Purification in Homo sapiens: recombinant His-tagged mature enzyme and C-terminally deleted enzyme by nickel affinity chromatography [BRENDA reference 658190]; recombinant, N-terminally His6-tagged proteolytically processed forms of LOX, LOXL1, and LOXL2 from Escherichia coli inclusion bodies by nickel chelating affinity chromatography, to over 95% purity [Jung 2003]; lysyl oxidase is a highly insoluble enzyme requiring high concentrations of urea to solubilize. Development and optimization of a method to obtain lysyl oxidase in high yields directly from an Escherichia coli culture without the need for refolding of inclusion bodies using nutrient rich media, overview [Herwald 2010]; Ni-NTA column chromatography [Smith 2016]
Renaturation in Homo sapiens: convertion of recombinant, N-terminally His6-tagged proteolytically processed forms of LOX, LOXL1, and LOXL2 from Escherichia coli inclusion bodies to active enzymes by denaturation with 8 M urea prior to stepwise dialysis in presence of 2% N-laurylsarcosinate and 0.2 mM CuCl2 [Jung 2003]
Application in Homo sapiens: medicine (LOXL is a target to reinduce elastogenesis) [Cenizo 2006]; medicine (LOXL1 and LOXL4 are frequently hypermethylated and lose expression in primary bladder tumors) [Wu 2007a]; medicine (LOXL2 can be used as a poor prognosis indicator in human squamous cell carcinomas promoting malignant transformation) [Peinado 2008]; medicine (genetic variation in the LOXL1 gene might play a role as a risk factor for spontaneous cervical artery dissection) [Kuhlenbaeumer 2007]; medicine (LOXL2 may play an important role in susceptibility to intracranial aneurysm) [Akagawa 2007]; medicine (LOX is a potent metastasis-promoting gene in breast carcinomas that facilitates metastatic tumor progression by inducing cell motility and migration and has the potential for novel anti-metastatic cancer therapeutics) [Payne 2007]; diagnostics (LOX can serve as a predictive marker of lymph node metastasis and prognosis in esophageal squamous cell carcinoma. Overall survival rates of the patients with esophageal squamous cell carcinoma with high LOX expression are significantly lower than those of the patients with esophageal squamous cell carcinoma with low LOX expression) [Sakai 2009]; medicine (LOX inhibition might be useful in metastasis prevention, metastasis model and drug administration study in mice, overview) [Bondareva 2009]; medicine (an extracellular matrix (ECM)-targeting nanotherapeutic is engineered using a lipid-based nanoparticle chemically linked to an inhibitor of the ECM-related enzyme, lysyl oxidase 1 (LOX), that inhibits the crosslinking of elastin and collagen fibers. When the conjugated vesicles are loaded with the chemotherapeutic epirubicin, superior inhibition of triple negative breast cancer (TNBC) cell growth is observed both in vitro and in vivo) [De Vita 2021]; diagnostics (co-overexpression of SP1 and LOXL2 significantly correlates with poor prognosis in patients with pancreatic cancer) [Kim 2019]

Enzyme: EC 1.4.3.13: protein-lysine 6-oxidase.
Names used in Homo sapiens: lysyl oxidase (amine oxidase, oxidative deamination) [Mäki 2001, Smith-Mungo 1998]; LOX [Molnar 2003, BRENDA reference 658190, Jung 2003, Rodriguez 2008a, Buchinger 2008, Shieh 2007, Payne 2007, Postovit 2008, Oleggini 2007, Sivakumar 2008, Laczko 2007, Sakai 2009, Erler 2009, Lopez 2009, Coral 2008, Papachroni 2010, Shieh 2009, Bondareva 2009, Saad 2010, Santhanam 2010, Herwald 2010, Schietke 2010, Grimsby 2010, Hutchinson 2017, Wiel 2013]; LOX [Smith 2016, Bhuvanasundar 2019]; LOXL [Molnar 2003, Jung 2003, Cenizo 2006]; lysyl oxidase [Molnar 2003, BRENDA reference 658190, Kagan 2003, Jung 2003, Rodriguez 2008a, Buchinger 2008, Shieh 2007, Payne 2007, Postovit 2008, Oleggini 2007, Sivakumar 2008, Laczko 2007, Sakai 2009, Erler 2009, Lopez 2009, Coral 2008, Papachroni 2010, Shieh 2009, Bondareva 2009, Saad 2010, Santhanam 2010, Herwald 2010, Schietke 2010, Grimsby 2010, Wiel 2013]; lysyl oxidase [Smith 2016]; lysyl oxidase-like protein [Molnar 2003, Jung 2003]; protein-6-oxidase [BRENDA reference 658190]; LO [Kagan 2003]; LOXL3-sv1 (LOXL3 encodes two variants, LOXL3 and LOXL3-sv1, both of which function as amine oxidases with distinct tissue and substrate specificities from one another) [Lee 2006]; lysyl oxidase-like 1 [Hayashi 2008, Wu 2007a, Kuhlenbaeumer 2007, Hewitt 2008, Pasutto 2008, Liu 2008, Mori 2008, Mabuchi 2008, Fuse 2008, Challa 2008, Aragon-Martin 2008]; LOXL4 [Kim 2008, Wu 2007a, Weise 2008, Goeroegh 2007]; lysyl oxidase like 4 [Kim 2008]; LOXL1 [Wu 2007a, Kuhlenbaeumer 2007, Hewitt 2008, Pasutto 2008, Liu 2008, Mori 2008, Mabuchi 2008, Fuse 2008, Challa 2008, Aragon-Martin 2008, Mossboeck 2008]; lysyl oxidase-like 4 [Wu 2007a, Weise 2008, Goeroegh 2007]; Loxl2 [Peinado 2008, Fong 2007, Schietke 2010, Xu 2013, Hutchinson 2017, Wiel 2013, Zhang 2018, Kim 2019]; lysyl oxidase-like 2 [Peinado 2008, Fong 2007, Akagawa 2007, Xu 2013, Hutchinson 2017, Kim 2019]; LOXL-2 [Akagawa 2007]; oxidase-like protein 1 [Mossboeck 2008]; LOX-like 2 [Schietke 2010]; LOR2 [Hutchinson 2017]; lysyl oxidase homolog 2 [Hutchinson 2017]; protein-L-lysine:oxygen 6-oxidoreductase [Hutchinson 2017]; protein-lysine 6-oxidase [Hutchinson 2017]; WS9-14 [Hutchinson 2017]; lysyl oxidase 1 [De Vita 2021]

References:
[Mäki 2001] Mäki, J.M.; Kivirikko, K.I. Cloning and characterization of a fourth human lysyl oxidase isoenzyme (2001), Biochem. J., 355, 381-387.
[Smith-Mungo 1998] Smith-Mungo, L.I.; Kagan, H.M. Lysyl oxidase: properties, regulation and multiple functions in biology (1998), Matrix Biol., 16, 387-398.
[Molnar 2003] Molnar, J.; Fong, K.S.K.; He, Q.P.; Hayashi, K.; Kim, Y.; Fong, S.F.T.; Fogelgren, B.; Molnarne Szauter, K.; Mink, M.; Csiszar, K. Structural and functional diversity of lysyl oxidase and the LOX-like proteins (2003), Biochim. Biophys. Acta, 1647, 220-224.
[BRENDA reference 658190] BRENDA reference 658190 
[Kagan 2003] Kagan, H.M.; Li, W. Lysyl oxidase: properties, specificity, and biological roles inside and outside of the cell (2003), J. Cell. Biochem., 88, 660-672.
[Jung 2003] Jung, S.T.; Kim, M.S.; Seo, J.Y.; Kim, H.C.; Kim, Y. Purification of enzymatically active human lysyl oxidase and lysyl oxidase-like protein from Escherichia coli inclusion bodies (2003), Protein Expr. Purif., 31, 240-246.
[Bouez 2006] Bouez, C.; Reynaud, C.; Noblesse, E.; Thepot, A.; Gleyzal, C.; Kanitakis, J.; Perrier, E.; Damour, O.; Sommer, P. The lysyl oxidase LOX is absent in basal and squamous cell carcinomas and its knockdown induces an invading phenotype in a skin equivalent model (2006), Clin. Cancer Res., 12, 1463-1469.
[Cenizo 2006] Cenizo, V.; Andre, V.; Reymermier, C.; Sommer, P.; Damour, O.; Perrier, E. LOXL as a target to increase the elastin content in adult skin: a dill extract induces the LOXL gene expression (2006), Exp. Dermatol., 15, 574-581.
[Lee 2006] Lee, J.E.; Kim, Y. A tissue-specific variant of the human lysyl oxidase-like protein 3 (LOXL3) functions as an amine oxidase with substrate specificity (2006), J. Biol. Chem., 281, 37282-37290.
[Polgar 2006] Polgar, N.; Fogelgren, B.; Shipley, J.M.; Csiszar, K. Lysyl oxidase interacts with hormone placental lactogen and synergistically promotes breast epithelial cell proliferation and migration (2006), J. Biol. Chem., 282, 3262-3272.
[Hayashi 2008] Hayashi, H.; Gotoh, N.; Ueda, Y.; Nakanishi, H.; Yoshimura, N. Lysyl oxidase-like 1 polymorphisms and exfoliation syndrome in the Japanese population (2008), Am. J. Ophthalmol., 145, 582-585.
[Rodriguez 2008a] Rodriguez, C.; Alcudia, J.F.; Martinez-Gonzalez, J.; Raposo, B.; Navarro, M.A.; Badimon, L. Lysyl oxidase (LOX) down-regulation by TNFalpha: a new mechanism underlying TNFalpha-induced endothelial dysfunction (2008), Atherosclerosis, 196, 558-564.
[Kim 2008] Kim, D.J.; Lee, D.C.; Yang, S.J.; Lee, J.J.; Bae, E.M.; Kim, D.M.; Min, S.H.; Kim, S.J.; Kang, D.C.; Sang, B.C.; Myung, P.K.; Park, K.C.; Yeom, Y.I. Lysyl oxidase like 4, a novel target gene of TGF-beta1 signaling, can negatively regulate TGF-beta1-induced cell motility in PLC/PRF/5 hepatoma cells (2008), Biochem. Biophys. Res. Commun., 373, 521-527.
[Buchinger 2008] Buchinger, B.; Spitzer, S.; Karlic, H.; Klaushofer, K.; Varga, F. Lysyl oxidase (LOX) mRNA expression and genes of the differentiated osteoblastic phenotype are upregulated in human osteosarcoma cells by suramin (2008), Cancer Lett., 265, 45-54.
[Wu 2007a] Wu, G.; Guo, Z.; Chang, X.; Kim, M.S.; Nagpal, J.K.; Liu, J.; Maki, J.M.; Kivirikko, K.I.; Ethier, S.P.; Trink, B.; Sidransky, D. LOXL1 and LOXL4 are epigenetically silenced and can inhibit ras/extracellular signal-regulated kinase signaling pathway in human bladder cancer (2007), Cancer Res., 67, 4123-4129.
[Peinado 2008] Peinado, H.; Moreno-Bueno, G.; Hardisson, D.; Perez-Gomez, E.; Santos, V.; Mendiola, M.; de Diego, J.I.; Nistal, M.; Quintanilla, M.; Portillo, F.; Cano, A. Lysyl oxidase-like 2 as a new poor prognosis marker of squamous cell carcinomas (2008), Cancer Res., 68, 4541-4550.
[Kuhlenbaeumer 2007] Kuhlenbaeumer, G.; Friedrichs, F.; Kis, B.; Berlit, P.; Maintz, D.; Nassenstein, I.; Nabavi, D.; Dittrich, R.; Stoll, M.; Ringelstein, B. Association between single nucleotide polymorphisms in the lysyl oxidase-like 1 gene and spontaneous cervical artery dissection (2007), Cerebrovasc. Dis., 24, 343-348.
[Shieh 2007] Shieh, T.M.; Lin, S.C.; Liu, C.J.; Chang, S.S.; Ku, T.H.; Chang, K.W. Association of expression aberrances and genetic polymorphisms of lysyl oxidase with areca-associated oral tumorigenesis (2007), Clin. Cancer Res., 13, 4378-4385.
[Fong 2007] Fong, S.F.; Dietzsch, E.; Fong, K.S.; Hollosi, P.; Asuncion, L.; He, Q.; Parker, M.I.; Csiszar, K. Lysyl oxidase-like 2 expression is increased in colon and esophageal tumors and associated with less differentiated colon tumors (2007), Genes Chromosomes Cancer, 46, 644-655.
[Akagawa 2007] Akagawa, H.; Narita, A.; Yamada, H.; Tajima, A.; Krischek, B.; Kasuya, H.; Hori, T.; Kubota, M.; Saeki, N.; Hata, A.; Mizutani, T.; Inoue, I. Systematic screening of lysyl oxidase-like (LOXL) family genes demonstrates that LOXL2 is a susceptibility gene to intracranial aneurysms (2007), Hum. Genet., 121, 377-387.
[Hewitt 2008] Hewitt, A.W.; Sharma, S.; Burdon, K.P.; Wang, J.J.; Baird, P.N.; Dimasi, D.P.; Mackey, D.A.; Mitchell, P.; Craig, J.E. Ancestral LOXL1 variants are associated with pseudoexfoliation in Caucasian Australians but with markedly lower penetrance than in Nordic people (2008), Hum. Mol. Genet., 17, 710-716.
[Weise 2008] Weise, J.B.; Csiszar, K.; Gottschlich, S.; Hoffmann, M.; Schmidt, A.; Weingartz, U.; Adamzik, I.; Heiser, A.; Kabelitz, D.; Ambrosch, P.; Goeroegh, T. Vaccination strategy to target lysyl oxidase-like 4 in dendritic cell based immunotherapy for head and neck cancer (2008), Int. J. Oncol., 32, 317-322.
[Pasutto 2008] Pasutto, F.; Krumbiegel, M.; Mardin, C.Y.; Paoli, D.; Laemmer, R.; Weber, B.H.; Kruse, F.E.; Schloetzer-Schrehardt, U.; Reis, A. Association of LOXL1 common sequence variants in German and Italian patients with pseudoexfoliation syndrome and pseudoexfoliation glaucoma (2008), Invest. Ophthalmol. Vis. Sci., 49, 1459-1463.
[Liu 2008] Liu, Y.; Schmidt, S.; Qin, X.; Gibson, J.; Hutchins, K.; Santiago-Turla, C.; Wiggs, J.L.; Budenz, D.L.; Akafo, S.; Challa, P.; Herndon, L.W.; Hauser, M.A.; Allingham, R.R. Lack of association between LOXL1 variants and primary open-angle glaucoma in three different populations (2008), Invest. Ophthalmol. Vis. Sci., 49, 3465-3468.
[Payne 2007] Payne, S.L.; Hendrix, M.J.; Kirschmann, D.A. Paradoxical roles for lysyl oxidases in cancer - a prospect (2007), J. Cell. Biochem., 101, 1338-1354.
[Postovit 2008] Postovit, L.M.; Abbott, D.E.; Payne, S.L.; Wheaton, W.W.; Margaryan, N.V.; Sullivan, R.; Jansen, M.K.; Csiszar, K.; Hendrix, M.J.; Kirschmann, D.A. Hypoxia/reoxygenation: a dynamic regulator of lysyl oxidase-facilitated breast cancer migration (2008), J. Cell. Biochem., 103, 1369-1378.
[Goeroegh 2007] Goeroegh, T.; Weise, J.B.; Holtmeier, C.; Rudolph, P.; Hedderich, J.; Gottschlich, S.; Hoffmann, M.; Ambrosch, P.; Csiszar, K. Selective upregulation and amplification of the lysyl oxidase like-4 (LOXL4) gene in head and neck squamous cell carcinoma (2007), J. Pathol., 212, 74-82.
[Oleggini 2007] Oleggini, R.; Gastaldo, N.; Di Donato, A. Regulation of elastin promoter by lysyl oxidase and growth factors: cross control of lysyl oxidase on TGF-beta1 effects (2007), Matrix Biol., 26, 494-505.
[Sivakumar 2008] Sivakumar, P.; Gupta, S.; Sarkar, S.; Sen, S. Upregulation of lysyl oxidase and MMPs during cardiac remodeling in human dilated cardiomyopathy (2008), Mol. Cell. Biochem., 307, 159-167.
[Mori 2008] Mori, K.; Imai, K.; Matsuda, A.; Ikeda, Y.; Naruse, S.; Hitora-Takeshita, H.; Nakano, M.; Taniguchi, T.; Omi, N.; Tashiro, K.; Kinoshita, S. LOXL1 genetic polymorphisms are associated with exfoliation glaucoma in the Japanese population (2008), Mol. Vis., 14, 1037-1040.
[Mabuchi 2008] Mabuchi, F.; Sakurada, Y.; Kashiwagi, K.; Yamagata, Z.; Iijima, H.; Tsukahara, S. Lysyl oxidase-like 1 gene polymorphisms in Japanese patients with primary open angle glaucoma and exfoliation syndrome (2008), Mol. Vis., 14, 1303-1308.
[Fuse 2008] Fuse, N.; Miyazawa, A.; Nakazawa, T.; Mengkegale, M.; Otomo, T.; Nishida, K. Evaluation of LOXL1 polymorphisms in eyes with exfoliation glaucoma in Japanese (2008), Mol. Vis., 14, 1338-1343.
[Challa 2008] Challa, P.; Schmidt, S.; Liu, Y.; Qin, X.; Vann, R.R.; Gonzalez, P.; Allingham, R.R.; Hauser, M.A. Analysis of LOXL1 polymorphisms in a United States population with pseudoexfoliation glaucoma (2008), Mol. Vis., 14, 146-149.
[Aragon-Martin 2008] Aragon-Martin, J.A.; Ritch, R.; Liebmann, J.; OBrien, C.; Blaaow, K.; Mercieca, F.; Spiteri, A.; Cobb, C.J.; Damji, K.F.; Tarkkanen, A.; Rezaie, T.; Child, A.H.; Sarfarazi, M. Evaluation of LOXL1 gene polymorphisms in exfoliation syndrome and exfoliation glaucoma (2008), Mol. Vis., 14, 533-541.
[Mossboeck 2008] Mossboeck, G.; Renner, W.; Faschinger, C.; Schmut, O.; Wedrich, A.; Weger, M. Lysyl oxidase-like protein 1 (LOXL1) gene polymorphisms and exfoliation glaucoma in a Central European population (2008), Mol. Vis., 14, 857-861.
[Laczko 2007] Laczko, R.; Szauter, K.M.; Jansen, M.K.; Hollosi, P.; Muranyi, M.; Molnar, J.; Fong, K.S.; Hinek, A.; Csiszar, K. Active lysyl oxidase (LOX) correlates with focal adhesion kinase (FAK)/paxillin activation and migration in invasive astrocytes (2007), Neuropathol. Appl. Neurobiol., 33, 631-643.
[Sakai 2009] Sakai, M.; Kato, H.; Sano, A.; Tanaka, N.; Inose, T.; Kimura, H.; Sohda, M.; Nakajima, M.; Kuwano, H. Expression of lysyl oxidase is correlated with lymph node metastasis and poor prognosis in esophageal squamous cell carcinoma (2009), Ann. Surg. Oncol., 16, 2494-2501.
[Erler 2009] Erler, J.T.; Bennewith, K.L.; Cox, T.R.; Lang, G.; Bird, D.; Koong, A.; Le, Q.T.; Giaccia, A.J. Hypoxia-induced lysyl oxidase is a critical mediator of bone marrow cell recruitment to form the premetastatic niche (2009), Cancer Cell, 15, 35-44.
[Lopez 2009] Lopez, B.; Querejeta, R.; Gonzalez, A.; Beaumont, J.; Larman, M.; Diez, J. Impact of treatment on myocardial lysyl oxidase expression and collagen cross-linking in patients with heart failure (2009), Hypertension, 53, 236-242.
[Coral 2008] Coral, K.; Angayarkanni, N.; Madhavan, J.; Bharathselvi, M.; Ramakrishnan, S.; Nandi, K.; Rishi, P.; Kasinathan, N.; Krishnakumar, S. Lysyl oxidase activity in the ocular tissues and the role of LOX in proliferative diabetic retinopathy and rhegmatogenous retinal detachment (2008), Invest. Ophthalmol. Vis. Sci., 49, 4746-4752.
[Papachroni 2010] Papachroni, K.K.; Piperi, C.; Levidou, G.; Korkolopoulou, P.; Pawelczyk, L.; Diamanti-Kandarakis, E.; Papavassiliou, A.G. Lysyl oxidase interacts with AGEs signaling to modulate collagen synthesis in polycystic ovarian tissue (2010), J. Cell. Mol. Med., 14, 2460-2469.
[Shieh 2009] Shieh, T.M.; Tu, H.F.; Ku, T.H.; Chang, S.S.; Chang, K.W.; Liu, C.J. Association between lysyl oxidase polymorphisms and oral submucous fibrosis in older male areca chewers (2009), J. Oral Pathol. Med., 38, 109-113.
[Bondareva 2009] Bondareva, A.; Downey, C.M.; Ayres, F.; Liu, W.; Boyd, S.K.; Hallgrimsson, B.; Jirik, F.R. The lysyl oxidase inhibitor, beta-aminopropionitrile, diminishes the metastatic colonization potential of circulating breast cancer cells (2009), PLoS ONE, 4, e5620.
[Saad 2010] Saad, F.A.; Torres, M.; Wang, H.; Graham, L. Intracellular lysyl oxidase: effect of a specific inhibitor on nuclear mass in proliferating cells (2010), Biochem. Biophys. Res. Commun., 396, 944-949.
[Santhanam 2010] Santhanam, A.N.; Baker, A.R.; Hegamyer, G.; Kirschmann, D.A.; Colburn, N.H. Pdcd4 repression of lysyl oxidase inhibits hypoxia-induced breast cancer cell invasion (2010), Oncogene, 29, 3921-3932.
[Herwald 2010] Herwald, S.E.; Greenaway, F.T.; Lopez, K.M. Purification of high yields of catalytically active lysyl oxidase directly from Escherichia coli cell culture (2010), Protein Expr. Purif., 74, 116-121.
[Schietke 2010] Schietke, R.; Warnecke, C.; Wacker, I.; Sch๖del, J.; Mole, D.; Campean, V.; Amann, K.; Goppelt-Struebe, M.; Behrens, J.; Eckardt, K.; Wiesener, M. The lysyl oxidases LOX and LOXL2 are necessary and sufficient to repress E-cadherin in hypoxia: Insights into cellular transformation processes mediated by HIF-1 (2010), J. Biol. Chem., 285, 6658-6669.
[Xu 2013] Xu, L.; Go, E.P.; Finney, J.; Moon, H.; Lantz, M.; Rebecchi, K.; Desaire, H.; Mure, M. Post-translational modifications of recombinant human lysyl oxidase-like 2 (rhLOXL2) secreted from Drosophila S2 cells (2013), J. Biol. Chem., 288, 5357-5363.
[Grimsby 2010] Grimsby, J.L.; Lucero, H.A.; Trackman, P.C.; Ravid, K.; Kagan, H.M. Role of lysyl oxidase propeptide in secretion and enzyme activity (2010), J. Cell. Biochem., 111, 1231-1243.
[Hutchinson 2017] Hutchinson, J.H.; Rowbottom, M.W.; Lonergan, D.; Darlington, J.; Prodanovich, P.; King, C.D.; Evans, J.F.; Bain, G. Small molecule lysyl oxidase-like 2 (LOXL2) inhibitors the identification of an inhibitor selective for LOXL2 over LOX (2017), ACS Med. Chem. Lett., 8, 423-427 .
[Wiel 2013] Wiel, C.; Augert, A.; Vincent, D.F.; Gitenay, D.; Vindrieux, D.; Le Calve, B.; Arfi, V.; Lallet-Daher, H.; Reynaud, C.; Treilleux, I.; Bartholin, L.; Lelievre, E.; Bernard, D. Lysyl oxidase activity regulates oncogenic stress response and tumorigenesis (2013), Cell Death Dis., 4, e855 .
[Smith 2016] Smith, M.A.; Gonzalez, J.; Hussain, A.; Oldfield, R.N.; Johnston, K.A.; Lopez, K.M. Overexpression of soluble recombinant human lysyl oxidase by using solubility tags effects on activity and solubility (2016), Enzyme Res., 2016, 5098985 .
[Bhuvanasundar 2019] Bhuvanasundar, R.; Ragavachetty, N.; Singh, N.; Coral, K.; Deepa, P.; Sulochana, K. Expression, purification and characterization of a biologically active and thermally stable human lysyl oxidase (2019), Indian J. Biochem. Biophys., 56, 105-116 .
[Zhang 2018] Zhang, X.; Wang, Q.; Wu, J.; Wang, J.; Shi, Y.; Liu, M. Crystal structure of human lysyl oxidase-like 2 (hLOXL2) in a precursor state (2018), Proc. Natl. Acad. Sci. USA, 115, 3828-3833 .
[De Vita 2021] De Vita, A.; Liverani, C.; Molinaro, R.; Martinez, J.O.; Hartman, K.A.; Spadazzi, C.; Miserocchi, G.; Taraballi, F.; Evangelopoulos, M.; Pieri, F.; Bongiovanni, A.; Mercatali, L.; Tasciotti, E.; Ibrahim, T. Lysyl oxidase engineered lipid nanovesicles for the treatment of triple negative breast cancer (2021), Sci. Rep., 11, 5107 .
[Kim 2019] Kim, I.K.; Lee, Y.S.; Kim, H.S.; Dong, S.M.; Park, J.S.; Yoon, D.S. Specific protein 1(SP1) regulates the epithelial-mesenchymal transition via lysyl oxidase-like 2(LOXL2) in pancreatic ductal adenocarcinoma (2019), Sci. Rep., 9, 5933 .